STAG2: pathway-derived functional interactions
Reactome functional interaction network. Organism: Homo sapiens.

STAG2 acts on and is acted on by [catalysis, expression control, same complex, shared input] RAD21.
STAG2 acts on and is acted on by [catalysis, same complex, same reaction, shared input] H4C1.
STAG2 acts on and is acted on by [catalysis, same complex, shared input] H2AX, H3-4, REC8, SMC1A, SMC1B, SMC3, STAG1, STAG3, SYCP2, SYCP3.
STAG2 is acted on by [activation, catalysis, same complex, shared input] PLK1.
STAG2 is acted on by [catalysis, same complex, shared input] ATR, BRCA1.
STAG2 is acted on by [catalysis] CCNB1, CCNB2, CDK1, EID3, ESCO1, ESCO2, ESPL1, NSMCE1, NSMCE2, NSMCE3, NSMCE4A, SMC5, SMC6.
STAG2 is acted on by [expression control] CTCF.
STAG2 is functionally linked, without direction, to [same complex, same reaction, shared input] ESR1.
STAG2 is functionally linked, without direction, to [same complex, shared input] ACD, AHCTF1, AURKB, B9D2, BIRC5, BUB1, BUB1B, BUB3, CDC20, CDCA5, CDCA8, CENPA, CENPC, CENPE, CENPF, CENPH, CENPI, CENPK, CENPL, CENPM, CENPN, CENPO, CENPP, CENPQ, CENPS, CENPT, CENPU, CKAP5, CLASP1, CLASP2, CLIP1, DIDO1, DSN1, DYNC1H1, DYNC1I1, DYNC1I2, DYNC1LI1, DYNC1LI2, DYNLL1, DYNLL2, ERCC6L, FKBP6, FOSB, HSPA2, INCENP, ITGB3BP, JUND, KIF18A, KIF2A, KIF2B, KIF2C, KNL1, KNTC1, LMNA, LMNB1, MAD1L1, MAD2L1, MAPRE1, MAU2, MIS12, NDC80, NDE1, NDEL1, NIPBL, NSL1, NUDC, NUF2, NUP107, NUP133, NUP160, NUP37, NUP43, NUP85, NUP98, PAFAH1B1, PDS5A, PDS5B, PMF1, POT1, PPP1CC, RANBP2, RANGAP1, RCC2, RPS27, SEC13, SEH1L, SGO1, SGO2, SKA1, SKA2, SPC24, SPC25, SPDL1, SUN1, SUN2, SYCE1, SYCE2, SYCE3, SYCP1, SYNE1, SYNE2, TAOK1, TERF1, TERF2, TERF2IP, TEX12, TINF2, UBE2I, WAPL, XPO1, ZW10, ZWILCH, ZWINT.
STAG2 is functionally linked, without direction, to [same reaction] EP300, H2AC6, H3-3A, H3C1, H3C15, NCOA3.
STAG2 is functionally linked, without direction, to [shared input] SUMO1.